Curated chemical-gene interactions, Comparative Toxicogenomics Database
Organism: Homo sapiens

The compound results in decreased expression of mRNA:
- NFE2L2 (PMID 31967339)

Compound: Disperse Orange 3 (MeSH C041259)
